Pathway figure: Integrated regulation of ferroptosis by oncogenic signaling, immune microenvironment, and gut microbiota
Paper: Ferroptosis as a therapeutic target in cancer: mechanisms, immune interactions, and emerging strategies. Bufu Tang, et al. Mol Cancer. 2026;25(NA). PMC13195957, F6
Candidate Homo sapiens genes, from OCR of the figure and alias matching: GPX4, E2F1, TP53, SLC1A1, ELAVL1, ACSL4, ATF4, ZEB1, TWIST1, ALKBH3, CDH1, KDM3B, SLC7A11

Caption: Integrated regulation of ferroptosis by oncogenic signaling, immune microenvironment, and gut microbiota. This figure summarizes the diverse molecular and environmental regulators of ferroptosis in cancer. Ferroptosis inducers such as erastin and RSL3 target RAS-mutant cells, while RIT1 enhances ferroptosis sensitivity through key oncogenic pathways. TP53 activation by oxidative stress promotes ferroptotic death in DLBCL, whereas Nrf2 and ATF4 mediate context-dependent resistance. Gut microbiota, including Efm and F. nucleatum, modulate GPX4 and coenzyme Q10 synthesis, influencing ferroptosis and chemotherapy resistance. Cytokines such as IFN-γ and IL-12 synergize with targeted therapies to enhance ferroptosis. EMT-related transcription factors (e.g., ZEB1) and hypoxia-induced HIF-1α promote resistance by regulating lipid metabolism and cystine uptake. These insights reveal the complexity of ferroptosis regulation and its therapeutic potential
